SynGO synapse annotation of Sema3a
GO-CAM causal activity model. Organism: Mus musculus.
Rationale: [Fig.3: "Deletion of plexin-D1 dramatically increases mEPSC frequency in direct pathway MSNs"] [Fig.4: "Deletion of plexin-D1 slightly decreases spine density in direct pathway MSNs"] [Fig.6: "Postnatal deletion of plexin-D1 perturbs spine density and mEPSC frequency in direct but not indirect pathway MSNs"] [Fig.7: "Loss of plexin-D1 in direct pathway MSNs selectively increases the strength of thalamostriatal glutamatergic inputs"] Fig.5: "Deletion of sema3E increases mEPSC frequency and decreases spine density in direct pathway MSNs" Abstract: "Here we show that the interaction between the secreted semaphorin 3E (Sema3E) and its receptor Plexin-D1 is a critical determinant of synaptic specificity in cortico-thalamo-striatal circuits in mice. We find that sema3E is highly expressed in thalamostriatal projection neurons whereas, in the striatum, plexin-D1 is selectively expressed in direct pathway medium spiny neurons (MSNs). Despite physical intermingling of the MSNs, genetic ablation of plexin-D1 or sema3E results in functional and anatomical rearrangement of thalamostriatal synapses specifically in direct pathway MSNs without effects on corticostriatal synapses. Thus, our results demonstrate that Sema3E and Plexin-D1 specify the degree of glutamatergic connectivity between a specific source and target within the complex circuitry of the basal ganglia." Note: - Complexin-D1 and Sema3A together create a repulsive cue that repel neurons from making a synapse. - Because these proteins represent a repulsive cue that causes these neurons NOT to form a synapse, I have refrained from making the annotation to term 'regulation of synapse assembly' - The story focusses on the Plexin-D1, but this is shown/postulated to be intiated by Sema3A. Experimental description: - "plexin-D1flox/flox (plexin-D1f/f) mice41 and sema3E knock out (sema3E-/-) mice..."

Annotated activities:
1. activity of Sema3a [confocal microscopy, knockout, patch-clamp recording: PMID 22179111]
   part of: synaptic target recognition (occurs in glutamatergic synapse (part of striatum)) [PMID 22179111]

Gene products: Sema3a